Dync2i2 (MGI:MGI:1919070)
GO-CAM causal activity model. Organism: Mus musculus.

Annotated activities:
- Dync2i2 has protein binding; input Dynll1 [PMID 25294941]
- Dync2i2 has protein binding; input Dynll2 [PMID 25294941]
Other statements:
- Dync2i2 (part of cytoplasmic dynein complex) [PMID 25294941]